A KEGG ortholog group

Reactions catalysed:
  N-Acetyl-D-galactosamine + Protein N(pi)-phospho-L-histidine <=> N-Acetyl-D-galactosamine 6-phosphate + Protein histidine (R08366)

Pathways:
  Galactose metabolism (map00052)
  Amino sugar and nucleotide sugar metabolism (map00520)
  Metabolic pathways (map01100)
  Phosphotransferase system (PTS) (map02060)

Functional classification:
  KEGG Orthology (KO) > Brite Hierarchies > Protein families: signaling and cellular processes > Transporters
  Transporters > Phosphotransferase system (PTS) > Enzyme II > N-Acetylgalactosamine-specific II component

The ortholog described above: N-acetylgalactosamine PTS system EIIC component
KEGG ortholog K02746
Symbol: agaW

Cross-references:
  COG: COG3715
  GO: 0008982
  TC: 4.A.6.1.4

References:
  Reizer J et al. Novel phosphotransferase genes revealed by bacterial genome sequencing: a gene cluster encoding a putative N-acetylgalactosamine metabolic pathway in Escherichia coli. Microbiology 142 ( Pt 2):231-50 (1996) PMID:8932697
  Brinkkotter A et al. Pathways for the utilization of N-acetyl-galactosamine and galactosamine in Escherichia coli. Mol Microbiol 37:125-35 (2000) doi:10.1046/j.1365-2958.2000.01969.x
